Pirenzepine Drug Metabolism Action Pathway (PW144782)

Organism: Homo sapiens
Category: Drug Action

Compounds and other labels in the diagram:
Pirenzepine